# Ras related GTP binding proteins
Organism: Homo sapiens
Source: HGNC, mainclass

Members (4):
RRAGA, RRAGB, RRAGC, RRAGD